Pathway figure: Recently, Anderson and co-workers described cycloisomerization of O-allyl oximes into pyrroles catalyzed by the Ir(I)/Ag(I)-combined system
Paper: PMC3650130
Candidate Homo sapiens genes, from OCR of the figure and alias matching: ALK, AR, RET
